enabled by SER2 Scer
Organism: Saccharomyces cerevisiae S288C
Type: Gene Ontology causal activity model
Gene products: SER2

Activities:
1. L-phosphoserine phosphatase activity, enabled by SER2 [mutant phenotype: PMID 1326413]
   part of: L-serine biosynthetic process [PMID 1326413]